Pathway: L-tryptophan biosynthesis
Organism: Hyphomonas neptunium (strain ATCC 15444)

Class: Amino-acid biosynthesis

Sub-pathway: L-tryptophan from chorismate
Step 2 of 5: Anthranilate phosphoribosyltransferase, gene trpD (HNE_1788), UniProt Q0C1A1, EC 2.4.2.18
  N-(5-phospho-beta-D-ribosyl)anthranilate + diphosphate = 5-phospho-alpha-D-ribose 1-diphosphate + anthranilate [RHEA:11768]
  Cofactors: Mg(2+)
  Evidence for the pathway: by sequence model
Step 3 of 5: N-(5'-phosphoribosyl)anthranilate isomerase, gene trpF (HNE_3477), UniProt Q0BWJ4, EC 5.3.1.24
  N-(5-phospho-beta-D-ribosyl)anthranilate = 1-(2-carboxyphenylamino)-1-deoxy-D-ribulose 5-phosphate [RHEA:21540]
  Evidence for the pathway: by sequence model
Step 4 of 5: Indole-3-glycerol phosphate synthase, gene trpC (HNE_1787), UniProt Q0C1A2, EC 4.1.1.48
  1-(2-carboxyphenylamino)-1-deoxy-D-ribulose 5-phosphate + H(+) = (1S,2R)-1-C-(indol-3-yl)glycerol 3-phosphate + CO2 + H2O [RHEA:23476]
  Evidence for the pathway: by sequence model
